Ferredoxin-dependent glutamate synthase 1, chloroplastic/mitochondrial (GLU1, UniProt Q9ZNZ7)

Organism: Arabidopsis thaliana
EC: 1.4.7.1

Function
Involved in glutamate biosynthesis in leaf. Required for the reassimilation of ammonium ions generated during photorespiration.

Reactions catalysed
Oxoglutaric acid + Hydrogen Ion + L-Glutamine + Reduced ferredoxin => L-Glutamic acid + Oxidized ferredoxin